Organism: Azobacteroides pseudotrichonymphae genomovar. CFP2

Sub-pathway: glycine from L-serine
Step 1 of 1: Serine hydroxymethyltransferase, gene glyA (CFPG_752), UniProt B6YS43, EC 2.1.2.1
  (6R)-5,10-methylene-5,6,7,8-tetrahydrofolate + glycine + H2O = (6S)-5,6,7,8-tetrahydrofolate + L-serine [RHEA:15481]
  Cofactors: pyridoxal 5'-phosphate
  Location: Cytoplasm
  Function: Catalyzes the reversible interconversion of serine and glycine with tetrahydrofolate (THF) serving as the one-carbon carrier. This reaction serves as the major source of one-carbon groups required for the biosynthesis of purines, thymidylate, methionine, and other important biomolecules. Also exhibits THF-independent aldolase activity toward beta-hydroxyamino acids, producing glycine and aldehydes, via a retro-aldol mechanism.
  Evidence for the pathway: by sequence model

Pathway: glycine biosynthesis (amino-acid biosynthesis) in Azobacteroides pseudotrichonymphae genomovar. CFP2.
